Reaction: UDP + a flavonol-7-O-beta-D-glucosides = UDP-alpha-D-glucose + a flavonol
Not balanced or not checked.
Compounds:
- UDP (MNXM1102128; chebi:58223), C9H11N2O12P2, charge -3, SMILES O=C1C=CN([C@@H]2O[C@H](COP(=O)([O-])OP(=O)([O-])[O-])[C@@H](O)[C@H]2O)C(=O)N1
- a flavonol-7-O-beta-D-glucosides (MNXM731343; metacycM:Flavonol-7-O-beta-D-glucosides), C21H12O9*8, charge 0, SMILES [*]C1=C([*])C([*])=C(C2=C(O)C(=O)C3=C([*])C([*])=C(O[C@@H]4O[C@H](CO)[C@@H](O)[C@H](O)[C@H]4O)C([*])=C3O2)C([*])=C1[*]
- UDP-alpha-D-glucose (MNXM1364019; chebi:58885), C15H22N2O17P2, charge -2, SMILES O=C1C=CN([C@@H]2O[C@H](COP(=O)([O-])OP(=O)([O-])O[C@H]3O[C@H](CO)[C@@H](O)[C@H](O)[C@H]3O)[C@@H](O)[C@H]2O)C(=O)N1
- a flavonol (MNXM737530; metacycM:Flavonols), C15HO3*9, charge 0, SMILES [*]C1=C([*])C([*])=C(C2=C(O)C(=O)C3=C(O2)C([*])=C([*])C([*])=C3[*])C([*])=C1[*]

The same reaction in each source database:
- MetaCyc: UDP-alpha-D-glucose + a flavonol => a flavonol-7-O-beta-D-glucosides + UDP + H+

Names: flavonol 7-O-beta-glucosyltransferase
EC numbers: 2.4.1.237 (flavonol 7-O-beta-glucosyltransferase)
Source identifiers: MetaCyc 2.4.1.237-RXN
MetaNetX MNXR143744
